Type: complex
Organism: Homo sapiens

Targets:
1. [this complex] up-regulates the activity of MYC by binding. PMID 25883140
2. [this complex] up-regulates the activity of RNA Polymerase III (complex) by binding. PMID 25883140

Regulator: B-WICH complex
Identifier: SIGNOR-C447
Members: ribosomal RNA, MYO1C, SMARCA5, SF3B1, DEK, ERCC6, MYBBP1A, DDX21, BAZ1B